Category: Urine (part 2 of 2)
Organism: Homo sapiens
Source: Vesiclepedia, tissue

Members (4998):
1. MICALL1, MID2, MIDN, MIEN1, MIER3, MIF, MINDY1, MINDY3, MINK1, MINPP1, MIOX, MIPOL1, MITD1, MKI67, MLEC, MLLT3, MLLT6, MLPH, MMD, MME, MMP24, MMP25, MMP7, MMP9, MMRN1, MMRN2, MMS19, MMUT, MNDA, MNS1, MOB1A, MOB1B, MOCS1, MOCS2, MOGS, MON2, MORC4, MOV10, MPDZ, MPHOSPH6, MPHOSPH8, MPI, MPO, MPPE1, MPRIP, MPST, MRAS, MRGPRF, MRI1, MRM3
2. MROH1, MRPL58, MRPS12, MRRF, MSH6, MSLN, MSN, MSRA, MST1, MT-ATP6, MT-CO2, MT1G, MTA3, MTAP, MTBP, MTCH2, MTCL2, MTHFD1, MTIF3, MTM1, MTMR10, MTMR11, MTMR12, MTMR14, MTMR8, MTOR, MTPN, MTR, MTREX, MTUS2, MUC1, MUC13, MUC2, MUC21, MUC4, MUC5AC, MUC5B, MUC6, MUCL3, MVB12A, MVB12B, MVK, MVP, MXRA5, MXRA8, MYADM, MYCBP2, MYCBPAP, MYDGF, MYG1
3. MYH1, MYH10, MYH11, MYH13, MYH14, MYH15, MYH3, MYH7B, MYH8, MYH9, MYL12A, MYL12B, MYL6, MYL6B, MYL9, MYLK2, MYO15A, MYO18A, MYO18B, MYO1A, MYO1B, MYO1C, MYO1D, MYO1E, MYO1F, MYO1G, MYO3B, MYO5A, MYO5B, MYO5C, MYO6, MYO7A, MYO7B, MYO9A, MYO9B, MYOC, MYOF, MYOM3, MYOZ2, MYPOP, N4BP2L2, NAA15, NAA16, NAA50, NAAA, NAALAD2, NACA, NADSYN1, NAGA, NAGK
4. NAGLU, NALF2, NAMPT, NANS, NAP1L1, NAP1L4, NAPA, NAPEPLD, NAPG, NAPRT, NAPSA, NARS1, NAT1, NAT8, NAV1, NAV3, NAXD, NAXE, NBEAL2, NCALD, NCAM1, NCCRP1, NCDN, NCF2, NCF4, NCK2, NCKAP1, NCL, NCOR1, NCS1, NCSTN, NDE1, NDEL1, NDRG1, NDRG2, NDRG3, NDRG4, NDST1, NDUFS1, NDUFS3, NEB, NEBL, NECTIN1, NECTIN2, NECTIN4, NEDD1, NEDD4, NEDD4L, NEDD8, NEFH
5. NEK1, NEK7, NELFB, NELFE, NELL1, NEO1, NES, NEU1, NEURL3, NEUROD1, NF1, NF2, NFAM1, NFASC, NFATC4, NFKBIE, NFXL1, NGRN, NHERF1, NHERF2, NHLRC2, NHLRC3, NHS, NHSL3, NIBAN1, NIBAN2, NID1, NID2, NIM1K, NINJ1, NIPAL4, NIPBL, NIT1, NIT2, NKRF, NKTR, NKX6-1, NLGN3, NLN, NLRC4, NLRC5, NLRP4, NLRP7, NME1, NME2, NMRK1, NMT1, NMT2, NNT, NOA1
6. NOC2L, NOCT, NOD1, NOL8, NOLC1, NOMO1, NONO, NOP14, NOP56, NOS1AP, NOTCH2, NOX3, NPC1, NPC1L1, NPC2, NPDC1, NPEPPS, NPHP1, NPHP3, NPHS1, NPHS2, NPLOC4, NPM1, NPNT, NPR1, NPR3, NQO1, NQO2, NRAS, NRBP1, NRBP2, NRCAM, NRDC, NRF1, NRK, NRXN2, NSA2, NSD1, NSD2, NSF, NSFL1C, NT5C, NT5C2, NT5C3A, NT5DC1, NT5DC4, NT5E, NTMT1, NTN4, NTPCR
7. NUAK2, NUB1, NUBP2, NUCB1, NUDCD2, NUDCD3, NUDT1, NUDT12, NUDT16, NUDT5, NUDT9, NUMA1, NUMB, NUP155, NUP160, NUP205, NUP210L, NUP214, NUP42, NUP88, NUTF2, NWD1, NXN, NYNRIN, OAF, OBSCN, OCA2, OCC1, OCRL, ODF2, OFD1, OGA, OGDH, OGFOD3, OGN, OGT, OLA1, OLFM4, OLR1, OMD, ONECUT3, OPA1, OPLAH, OPTN, OR10T2, OR11L1, OR2A4, ORC5, ORM1, ORM2
8. OSBP, OSBPL1A, OSBPL8, OSBPL9, OSCAR, OSCP1, OSGEP, OSTF1, OTOA, OTOF, OTUB1, OTUD7B, OVCA2, OVGP1, OXCT1, OXR1, OXSR1, P2RX4, P3H1, P4HB, P4HTM, PA2G4, PABPC1, PACS1, PACS2, PACSIN2, PACSIN3, PADI1, PADI2, PADI3, PADI4, PAFAH1B1, PAFAH1B2, PAFAH1B3, PAH, PAICS, PAK1, PAK2, PAK4, PAK5, PAK6, PALM, PALS1, PALS2, PAM, PANK4, PAPLN, PAPPA, PAPPA2, PAPSS2
9. PARD3, PARD3B, PARD6B, PARK7, PARN, PARP14, PARP4, PARP6, PARVA, PATJ, PATZ1, PBLD, PC, PCBD1, PCBP1, PCBP2, PCBP3, PCDH12, PCDHA10, PCDHA11, PCDHA3, PCDHA5, PCDHA9, PCDHB16, PCDHB3, PCDHGA2, PCDHGA5, PCDHGB1, PCDHGB4, PCDHGB5, PCDHGB7, PCDHGC3, PCDHGC4, PCDHGC5, PCF11, PCID2, PCIF1, PCK1, PCK2, PCLO, PCMT1, PCMTD2, PCNP, PCNT, PCNX4, PCOLCE, PCSK1N, PCSK5, PCSK9, PCYOX1
10. PCYT2, PDCD10, PDCD11, PDCD1LG2, PDCD2, PDCD6, PDCD6IP, PDE10A, PDE11A, PDE12, PDE1C, PDE4DIP, PDE6C, PDE8A, PDE8B, PDE9A, PDGFD, PDGFRB, PDIA3, PDIA4, PDIA6, PDK3, PDLIM1, PDLIM2, PDLIM5, PDPK1, PDPR, PDXK, PDXP, PDYN, PDZK1, PDZK1IP1, PDZRN4, PEA15, PEBP1, PEBP4, PEF1, PEG3, PELI1, PELI2, PEPD, PER3, PES1, PEX1, PFAS, PFKFB2, PFKL, PFKM, PFKP, PFN1
11. PFN2, PGA3, PGAM1, PGAM2, PGAM4, PGAP6, PGC, PGCKA1, PGD, PGK1, PGK2, PGLS, PGLYRP1, PGLYRP2, PGM1, PGM2, PGM3, PGM5, PGP, PGRMC1, PHACTR2, PHACTR3, PHACTR4, PHB1, PHB2, PHF10, PHF20, PHF23, PHF7, PHGDH, PHKB, PHLDB1, PHLDB2, PHLPP1, PHPT1, PHYHD1, PI15, PI4KA, PI4KB, PIBF1, PICALM, PIGH, PIGR, PIK3C2A, PIK3C2B, PIK3C2G, PIK3C3, PIK3CA, PIK3CB, PIK3IP1
12. PIK3R1, PIK3R2, PIK3R5, PIM1, PIN1, PINX1, PIP, PIP4K2A, PIP4K2B, PIP4K2C, PIP5K1A, PIP5K1C, PIR, PITHD1, PITPNA, PITPNB, PITPNM1, PITPNM2, PIWIL1, PIWIL2, PIWIL4, PKD1, PKD1L2, PKD1L3, PKD2, PKD2L2, PKDREJ, PKHD1, PKLR, PKM, PKN1, PKN2, PKP1, PKP3, PKP4, PLA1A, PLA2G15, PLA2G2A, PLA2G4B, PLA2G4D, PLA2R1, PLAA, PLAT, PLAU, PLBD2, PLCB1, PLCB2, PLCB3, PLCD1, PLCD3
13. PLCE1, PLCG2, PLCH1, PLCH2, PLCL1, PLCL2, PLD1, PLD3, PLEC, PLEKHA1, PLEKHA3, PLEKHA4, PLEKHA5, PLEKHA7, PLEKHB2, PLEKHF1, PLEKHF2, PLEKHG1, PLEKHG2, PLEKHH1, PLEKHN1, PLEKHO2, PLG, PLIN2, PLIN3, PLK1, PLK2, PLK4, PLLP, PLOD1, PLOD2, PLOD3, PLPBP, PLPP1, PLPPR1, PLPPR2, PLRG1, PLS1, PLS3, PLSCR1, PLSCR3, PLSCR4, PLTP, PLVAP, PLXDC2, PLXNA1, PLXNB1, PLXNB2, PLXNC1, PLXND1
14. PM20D1, PM20D2, PMFBP1, PML, PMS2, PMVK, PNISR, PNKD, PNLIPRP2, PNP, PNPLA2, PNPLA6, PNPO, PODXL, POF1B, POLG, POLN, POLQ, POLR1E, POLR2B, POLR2H, POLR3C, POLR3E, POLRMT, POMGNT1, PON1, POR, POSTN, POTEA, POTEE, POTEF, POTEI, POTEJ, POU3F1, POU4F3, PPA1, PPA2, PPCS, PPFIA2, PPFIBP1, PPIA, PPIAL4A, PPIB, PPIC, PPIG, PPIL1, PPIL3, PPIP5K1, PPIP5K2, PPL
15. PPM1A, PPM1B, PPM1F, PPM1H, PPME1, PPP1CA, PPP1CB, PPP1CC, PPP1R12A, PPP1R12B, PPP1R13L, PPP1R16A, PPP1R21, PPP1R26, PPP1R37, PPP1R7, PPP1R9B, PPP2CA, PPP2CB, PPP2R1A, PPP2R1B, PPP2R2A, PPP2R2D, PPP2R5A, PPP3CA, PPP3CC, PPP3R1, PPP4R1, PPP4R4, PPP6R2, PPP6R3, PPRC1, PPT1, PPT2, PRAM1, PRAMEF2, PRCP, PRDM10, PRDM9, PRDX1, PRDX2, PRDX3, PRDX5, PRDX6, PREP, PREX1, PRG2, PRG4, PRKAA1, PRKAA2
16. PRKAB1, PRKACA, PRKACB, PRKAG1, PRKAR1A, PRKAR2A, PRKAR2B, PRKCA, PRKCD, PRKCE, PRKCH, PRKCI, PRKCQ, PRKCZ, PRKD2, PRKDC, PRKG2, PRKRIP1, PRMT5, PRNP, PROCR, PROM1, PROM2, PROS1, PROZ, PRPF3, PRPF40A, PRPF8, PRPH, PRPS2, PRPSAP1, PRPSAP2, PRR12, PRR14L, PRRC2A, PRRC2B, PRSS1, PRSS3, PRSS8, PRTN3, PRUNE1, PRUNE2, PRXL2A, PRXL2B, PSAP, PSAT1, PSCA, PSD2, PSEN1, PSG8
17. PSKH1, PSMA1, PSMA2, PSMA3, PSMA4, PSMA5, PSMA6, PSMA7, PSMA8, PSMB1, PSMB2, PSMB3, PSMB4, PSMB5, PSMB6, PSMB8, PSMC1, PSMC2, PSMC3, PSMC4, PSMC5, PSMC6, PSMD1, PSMD10, PSMD11, PSMD12, PSMD13, PSMD14, PSMD2, PSMD3, PSMD5, PSMD6, PSMD7, PSMD8, PSMD9, PSME1, PSME2, PSME4, PSTPIP2, PTBP1, PTCD2, PTCH1, PTCH2, PTCHD1, PTEN, PTER, PTGDS, PTGER4, PTGES3, PTGFRN
18. PTGR1, PTGR2, PTGS2, PTH1R, PTK7, PTN, PTP4A1, PTP4A2, PTPA, PTPN11, PTPN13, PTPN14, PTPN21, PTPN23, PTPN6, PTPRA, PTPRC, PTPRD, PTPRF, PTPRG, PTPRJ, PTPRK, PTPRO, PTPRS, PTPRT, PTRHD1, PTTG1IP, PTTG2, PUDP, PUS3, PVALB, PVR, PWWP3B, PXDN, PXDNL, PXN, PYCARD, PYCR3, PYGB, PYGL, PYGM, QARS1, QDPR, QNG1, QPCT, QPRT, QRSL1, QSOX1, R3HCC1, RAB10
19. RAB11A, RAB11B, RAB11FIP1, RAB11FIP2, RAB11FIP4, RAB11FIP5, RAB12, RAB13, RAB14, RAB15, RAB17, RAB18, RAB19, RAB1A, RAB1B, RAB20, RAB21, RAB22A, RAB23, RAB25, RAB27A, RAB27B, RAB29, RAB2A, RAB2B, RAB30, RAB31, RAB33B, RAB34, RAB35, RAB37, RAB39A, RAB39B, RAB3A, RAB3B, RAB3C, RAB3D, RAB3GAP1, RAB3GAP2, RAB3IP, RAB43, RAB4A, RAB4B, RAB5A, RAB5B, RAB5C, RAB6A, RAB6B, RAB6C, RAB7A
20. RAB8A, RAB8B, RAB9A, RABGAP1, RABGAP1L, RABGGTA, RABGGTB, RAC1, RAC2, RAC3, RACK1, RAD17, RAD21, RAD23A, RAD23B, RAD50, RAI1, RAI14, RALA, RALB, RALBP1, RALGAPA2, RALGAPB, RALY, RAMP2, RAN, RANBP2, RAP1A, RAP1B, RAP1BL, RAP1GAP, RAP1GDS1, RAP2A, RAP2B, RAP2C, RAPGEF3, RAPGEF4, RAPGEF5, RARRES1, RARRES2, RARS1, RASA1, RASA2, RASA3, RASAL1, RASAL2, RASAL3, RASEF, RASGRF2, RASGRP1
21. RASGRP2, RASGRP3, RASL11A, RASSF5, RB1, RB1CC1, RBBP6, RBBP9, RBL1, RBL2, RBM10, RBM14, RBM19, RBM20, RBM25, RBM26, RBM28, RBM3, RBM39, RBM43, RBM44, RBM6, RBP4, RBP5, RBSN, RC3H1, RCOR1, RDH11, RDH12, RDH14, RDX, REEP3, REG1A, RELCH, RELL2, RELN, RELT, RENBP, REPS1, REPS2, RERG, RETN, REV3L, REXO1, REXO2, RFC1, RFFL, RFNG, RFTN1, RFX6
22. RFX8, RGS21, RGS3, RGS7, RGS8, RHBDF1, RHCG, RHEB, RHOA, RHOB, RHOBTB3, RHOC, RHOD, RHOF, RHOG, RHOQ, RHPN1, RIDA, RIF1, RIGI, RILPL2, RIMS2, RIMS3, RIOK3, RIPK1, RIPOR1, RIPPLY3, RIT1, RMC1, RNASE1, RNASE2, RNASE3, RNASE7, RNASEL, RNASET2, RNF11, RNF13, RNF145, RNF149, RNF169, RNF20, RNF213, RNF31, RNF40, RNF8, RNFT2, RNGTT, RNH1, RNMT, RNPEP
23. RNPS1, ROBO2, ROBO4, ROCK1, ROCK2, ROGDI, ROR2, RORA, RP2, RPA1, RPAP1, RPAP2, RPE, RPGRIP1L, RPIA, RPL10, RPL10A, RPL11, RPL12, RPL13, RPL13A, RPL18, RPL21, RPL22, RPL23, RPL23A, RPL24, RPL26, RPL27, RPL27A, RPL28, RPL29, RPL3, RPL30, RPL31, RPL32, RPL35, RPL35A, RPL37A, RPL4, RPL5, RPL6, RPL7, RPL7A, RPL8, RPL9P8, RPLP0, RPLP1, RPLP2, RPN1
24. RPN2, RPS10, RPS11, RPS13, RPS14, RPS15, RPS15A, RPS16, RPS17, RPS18, RPS19, RPS2, RPS20, RPS21, RPS23, RPS24, RPS25, RPS27, RPS27A, RPS3, RPS3A, RPS4X, RPS5, RPS6, RPS6KA1, RPS6KA2, RPS6KA3, RPS7, RPS8, RPS9, RPSA, RRAD, RRAGB, RRAGC, RRAS, RRAS2, RRBP1, RREB1, RRP12, RRS1, RSBN1L, RSF1, RSPRY1, RSRP1, RSU1, RTCA, RTCB, RTEL1, RTN3, RTN4R
25. RTN4RL1, RTN4RL2, RTRAF, RTTN, RUFY1, RUNX1T1, RUNX2, RUSC2, RUVBL1, RUVBL2, RYBP, RYR1, RYR3, S100A1, S100A10, S100A11, S100A12, S100A13, S100A14, S100A16, S100A4, S100A6, S100A7, S100A8, S100A9, S100P, S100PBP, SAA1, SAA2, SAA4, SACS, SAFB, SAG, SALL1, SAMD9, SAMD9L, SAMM50, SAR1A, SARG, SARS1, SASS6, SAT2, SATB1, SAXO4, SBDS, SBF1, SBNO1, SBSN, SCAF1, SCAF4
26. SCAF8, SCAMP1, SCAMP2, SCAMP3, SCAPER, SCARB2, SCEL, SCFD1, SCGB1A1, SCIN, SCLY, SCN10A, SCN11A, SCN3A, SCNN1A, SCNN1B, SCNN1G, SCP2, SCPEP1, SCRN1, SCRN2, SCUBE2, SCX, SCYL1, SDC1, SDC2, SDC4, SDCBP, SDCBP2, SDCCAG8, SDF2L1, SDF4, SDHA, SDK1, SDR16C5, SDR9C7, SDSL, SEC13, SEC14L2, SEC23B, SEC24B, SEC24C, SEC31A, SEC62, SECISBP2, SECTM1, SELENBP1, SELENOP, SEMA3C, SEMA3F
27. SEMA4A, SEMA5A, SEMA6D, SEMA7A, SEMG1, SEMG2, SENP2, SEPHS2, SEPSECS, SEPTIN10, SEPTIN11, SEPTIN2, SEPTIN7, SEPTIN8, SEPTIN9, SERAC1, SERINC1, SERINC2, SERINC3, SERINC5, SERPINA1, SERPINA10, SERPINA12, SERPINA3, SERPINA4, SERPINA5, SERPINA6, SERPINA7, SERPINB1, SERPINB12, SERPINB13, SERPINB2, SERPINB3, SERPINB4, SERPINB5, SERPINB6, SERPINB8, SERPINB9, SERPINC1, SERPIND1, SERPINE2, SERPINF1, SERPINF2, SERPING1, SERPINI1, SESTD1, SETD1A, SETD2, SETD6, SETD7
28. SETX, SF1, SF3B3, SFN, SFPQ, SFRP1, SFSWAP, SFT2D2, SGO2, SGPL1, SGSH, SGSM3, SH2D4A, SH3BGRL, SH3BGRL2, SH3BGRL3, SH3BP1, SH3BP2, SH3BP4, SH3D19, SH3GL1, SH3GL2, SH3GLB1, SH3GLB2, SH3KBP1, SH3PXD2A, SH3PXD2B, SH3RF1, SH3TC1, SH3TC2, SH3YL1, SHANK2, SHB, SHBG, SHC1, SHISA4, SHISA5, SHKBP1, SHMT1, SHMT2, SHOC2, SHOX2, SHPK, SHPRH, SHROOM2, SHROOM3, SI, SIAE, SIAH1, SIL1
29. SIN3B, SIPA1, SIPA1L1, SIPA1L2, SIPA1L3, SIRPA, SKAP1, SKI, SKIC3, SKIC8, SKP1, SLAIN2, SLC11A2, SLC12A1, SLC12A2, SLC12A3, SLC12A9, SLC13A2, SLC13A3, SLC15A1, SLC15A2, SLC15A4, SLC16A1, SLC16A4, SLC16A6, SLC16A7, SLC17A5, SLC1A1, SLC1A5, SLC20A1, SLC22A11, SLC22A12, SLC22A13, SLC22A14, SLC22A16, SLC22A2, SLC22A4, SLC22A5, SLC22A6, SLC22A7, SLC22A8, SLC23A1, SLC24A3, SLC25A1, SLC25A3, SLC25A4, SLC25A5, SLC25A6, SLC26A11, SLC26A2
30. SLC26A4, SLC27A2, SLC27A3, SLC28A1, SLC29A1, SLC2A1, SLC2A13, SLC2A2, SLC2A3, SLC2A5, SLC2A8, SLC2A9, SLC30A7, SLC31A1, SLC34A1, SLC34A2, SLC34A3, SLC35F2, SLC35F6, SLC36A1, SLC36A2, SLC39A1, SLC39A14, SLC39A2, SLC39A5, SLC3A1, SLC3A2, SLC43A2, SLC44A1, SLC44A2, SLC44A4, SLC45A2, SLC46A3, SLC47A1, SLC4A1, SLC4A1AP, SLC4A4, SLC52A3, SLC5A1, SLC5A10, SLC5A12, SLC5A2, SLC5A6, SLC5A8, SLC5A9, SLC6A13, SLC6A14, SLC6A19, SLC6A3, SLC7A8
31. SLC9A1, SLC9A3, SLCO4C1, SLF1, SLFN14, SLFN5, SLIT2, SLIT3, SLK, SLPI, SLURP1, SMAD1, SMAD2, SMAD9, SMARCA1, SMARCA5, SMARCAD1, SMC1A, SMC2, SMC3, SMC5, SMC6, SMCHD1, SMG8, SMIM24, SMIM5, SMO, SMPD1, SMPD4, SMPDL3A, SMPDL3B, SMR3B, SMS, SMURF1, SMURF2, SNAP23, SNAP29, SNAP91, SNAPC1, SNAPC3, SNAPIN, SNCG, SND1, SNF8, SNRNP200, SNRNP27, SNRPD1, SNRPD2, SNRPD3, SNX1
32. SNX12, SNX13, SNX14, SNX17, SNX18, SNX2, SNX27, SNX3, SNX33, SNX4, SNX5, SNX6, SNX9, SOCS4, SOD1, SOD2, SOD3, SON, SORBS1, SORCS2, SORD, SORL1, SORT1, SOWAHC, SOX13, SOX3, SP100, SPAG16, SPAG5, SPAG9, SPARCL1, SPART, SPAST, SPATA31H1, SPATS2, SPATS2L, SPEF2, SPEG, SPEN, SPG11, SPINK1, SPINK5, SPINT1, SPINT2, SPNS1, SPOCK3, SPON1, SPON2, SPP1, SPP2
33. SPPL2A, SPPL2C, SPR, SPRR1A, SPRR2A, SPRR3, SPRY1, SPTA1, SPTAN1, SPTB, SPTBN1, SPTBN2, SPTBN5, SPTLC1, SPTLC2, SPTLC3, SQOR, SQSTM1, SRBD1, SRC, SREBF1, SREK1, SREK1IP1, SRFBP1, SRGAP1, SRGAP2, SRGAP3, SRI, SRP54, SRP68, SRP72, SRRM1, SRRM2, SRSF11, SRSF4, SRSF6, SSH1, SSH3, SSPOP, ST13, ST14, ST18, ST3GAL4, ST3GAL6, ST6GAL1, ST8SIA1, STAG2, STAM, STAM2, STAMBP
34. STAP1, STAP2, STARD10, STARD3, STARD3NL, STARD8, STARD9, STAT1, STAT3, STAT5A, STAT5B, STAT6, STEAP2, STEAP4, STIP1, STK10, STK11, STK24, STK25, STK26, STK3, STK32C, STK38, STK39, STOM, STOML3, STON2, STRADA, STRADB, STRAP, STRIP1, STUB1, STUM, STX11, STX12, STX2, STX3, STX4, STX7, STX8, STXBP1, STXBP2, STXBP3, STXBP4, STXBP6, STYK1, STYXL1, STYXL2, SUCLA2, SUCLG1
35. SUCNR1, SULF1, SULF2, SULT1A2, SULT1C2, SULT1C3, SULT2B1, SUN2, SUPT16H, SUSD2, SUSD5, SVIL, SVIP, SWAP70, SWT1, SYAP1, SYCP1, SYCP2, SYK, SYMPK, SYNC, SYNCRIP, SYNE1, SYNE2, SYNE3, SYNGR2, SYNM, SYNPO2, SYPL1, SYT1, SYT7, SYTL1, SYTL2, SYTL3, SYTL4, SYTL5, TACC2, TACSTD2, TAF15, TAF1L, TAF3, TAGLN2, TALDO1, TAMALIN, TANC1, TANC2, TANGO2, TANGO6, TAOK1, TAOK2
36. TAOK3, TARDBP, TARS1, TASOR, TASOR2, TATDN1, TAX1BP1, TAX1BP3, TBC1D1, TBC1D10A, TBC1D10B, TBC1D15, TBC1D17, TBC1D2, TBC1D21, TBC1D22A, TBC1D23, TBC1D24, TBC1D31, TBC1D4, TBC1D8, TBC1D8B, TBC1D9, TBC1D9B, TBCA, TBCB, TBCD, TBCK, TBK1, TBRG4, TBX3, TC2N, TCAF1, TCAF2, TCERG1, TCF20, TCF21, TCHP, TCN2, TCOF1, TCP1, TCP11L2, TDRD1, TDRD3, TDRD7, TECPR1, TECR, TECTA, TEKT3, TEKT5
37. TEKTL1, TELO2, TENM1, TENM3, TENM4, TES, TET1, TEX9, TF, TFF2, TFG, TFRC, TGFBI, TGFBR3, TGFBRAP1, TGM1, TGM2, TGM3, TGM4, TGM6, THADA, THAP4, THAP9, THBS1, THBS2, THBS4, THNSL1, THOC2, THOP1, THRAP3, THSD4, THSD7A, THY1, TIAL1, TIAM1, TIAM2, TICAM1, TICRR, TIFA, TIGD2, TIGD4, TIGD7, TIMP1, TIMP2, TIMP3, TINAGL1, TIPRL, TJP1, TJP2, TJP3
38. TKFC, TKT, TLK2, TLN1, TLN2, TLNRD1, TLR2, TLR3, TLR7, TM7SF3, TM9SF4, TMA7, TMBIM1, TMC2, TMC4, TMC5, TMC6, TMC7, TMEM106B, TMEM131L, TMEM132A, TMEM132C, TMEM150C, TMEM176A, TMEM176B, TMEM179B, TMEM184A, TMEM192, TMEM205, TMEM231, TMEM237, TMEM256, TMEM30A, TMEM30B, TMEM33, TMEM37, TMEM38A, TMEM43, TMEM44, TMEM47, TMEM50B, TMEM52B, TMEM59, TMEM62, TMEM63A, TMEM67, TMEM9, TMOD3, TMPRSS11B, TMPRSS11D
39. TMPRSS11E, TMPRSS2, TMSB10, TMSB4X, TMT1A, TMTC3, TNFAIP2, TNFRSF11B, TNFRSF8, TNIK, TNIP2, TNK2, TNKS, TNKS1BP1, TNNC2, TNNI2, TNNI3, TNPO1, TNPO2, TNPO3, TNS2, TNS3, TNXB, TOGARAM1, TOGARAM2, TOLLIP, TOM1, TOM1L1, TOM1L2, TOMM34, TOMM40, TOMM5, TOMM70, TOP1, TOP2B, TOP3A, TOR1AIP2, TP53BP1, TP53I3, TPBG, TPD52, TPD52L1, TPD52L2, TPI1, TPM1, TPM3, TPM4, TPMT, TPP1, TPP2
40. TPPP, TPPP3, TPRG1, TPRN, TPST1, TPST2, TPT1, TRA2B, TRAF3IP1, TRAF4, TRAF5, TRANK1, TRAP1, TRAPPC1, TRAPPC10, TRAPPC12, TRAPPC8, TRAPPC9, TRDN, TREH, TRHDE, TRIL, TRIM16, TRIM24, TRIM25, TRIM28, TRIM29, TRIM32, TRIM37, TRIM47, TRIM68, TRIM69, TRIO, TRIOBP, TRIP10, TRIP12, TRIP6, TRMT10A, TRMT13, TRMT5, TRMT6, TRPC1, TRPM1, TRPM4, TRPM5, TRPM7, TRPV5, TRPV6, TRRAP, TSBP1
41. TSC2, TSFM, TSG101, TSGA10, TSHZ2, TSHZ3, TSN, TSNAX, TSPAN1, TSPAN14, TSPAN3, TSPAN33, TSPAN4, TSPAN6, TSPAN7, TSPAN8, TSPAN9, TSPO, TSR1, TST, TSTD1, TTC1, TTC21A, TTC21B, TTC22, TTC28, TTC31, TTC38, TTC39A, TTC8, TTK, TTLL12, TTLL7, TTN, TTR, TTYH3, TUBA1A, TUBA1B, TUBA1C, TUBA3C, TUBA3D, TUBA3E, TUBA4A, TUBA8, TUBB, TUBB1, TUBB2A, TUBB2B, TUBB3, TUBB4A
42. TUBB4B, TUBB6, TUBB8, TUBG1, TUBGCP2, TUFM, TUT4, TWF1, TWF2, TXN, TXNDC16, TXNDC17, TXNDC5, TXNDC8, TXNIP, TXNL1, TXNRD1, TYK2, TYMP, TYW1B, TYW5, UACA, UAP1, UAP1L1, UBA1, UBA3, UBA5, UBA52, UBA6, UBAC1, UBAP1, UBB, UBC, UBE2D1, UBE2D2, UBE2D3, UBE2G1, UBE2K, UBE2L3, UBE2M, UBE2N, UBE2NL, UBE2V1, UBE2V2, UBE2Z, UBE3C, UBE4A, UBL3, UBQLN1, UBQLN2
43. UBR2, UBR3, UBR4, UBTD1, UBTD2, UBXN10, UBXN6, UCHL1, UCHL3, UEVLD, UFC1, UFL1, UFM1, UGDH, UGGT1, UGP2, UGT1A6, UGT1A8, UGT1A9, UGT2B7, ULK3, UMOD, UMPS, UNC13A, UNC13B, UNC13C, UNC13D, UNC45A, UNC45B, UNC5C, UNC79, UNC80, UNC93A, UNC93B1, UNKL, UPB1, UPF1, UPF2, UPF3A, UPK1A, UPK1B, UPK2, UPK3A, UPK3BL1, UPP1, UQCR10, UQCRC1, UQCRC2, URB1, URGCP
44. UROD, USH1C, USH2A, USO1, USP1, USP12, USP14, USP15, USP16, USP19, USP20, USP24, USP31, USP32, USP34, USP39, USP4, USP40, USP47, USP5, USP54, USP6NL, USP7, USP8, USP9X, UTP14C, UTP20, UTP4, UTRN, UXS1, VAMP2, VAMP3, VAMP7, VAMP8, VAPA, VARS1, VASN, VASP, VAT1, VAV2, VAV3, VCAM1, VCAN, VCL, VCP, VCPIP1, VDAC1, VDAC2, VDAC3, VIL1
45. VIM, VMO1, VNN1, VPS13A, VPS13B, VPS13C, VPS13D, VPS16, VPS18, VPS25, VPS26A, VPS26B, VPS28, VPS29, VPS33A, VPS33B, VPS35, VPS35L, VPS36, VPS37A, VPS37B, VPS37C, VPS37D, VPS45, VPS4A, VPS4B, VPS50, VPS52, VPS53, VPS8, VSIG4, VSX2, VTA1, VTN, VWA1, VWA3B, VWA5A, VWA7, VWF, WAPL, WARS1, WASF2, WASF3, WASHC1, WASHC2C, WASHC4, WASHC5, WASL, WBP2, WDR1
46. WDR19, WDR20, WDR35, WDR37, WDR4, WDR48, WDR7, WDR72, WDR81, WDR87, WDR90, WDR91, WDSUB1, WFDC2, WHAMM, WIPF2, WIZ, WNK1, WNK2, WNK3, WNT10B, WNT11, WNT5B, WNT7A, WRN, WWC1, WWC2, WWP1, WWP2, XDH, XIRP2, XPC, XPNPEP1, XPNPEP2, XPNPEP3, XPO1, XPO7, XPOT, XRCC1, XRCC5, XRCC6, XXYLT1, XYLB, XYLT1, XYLT2, YAP1, YARS1, YES1, YKT6, YLPM1
47. YOD1, YTHDC2, YTHDF3, YWHAB, YWHAE, YWHAG, YWHAH, YWHAQ, YWHAZ, ZAR1, ZBED1, ZBED4, ZBTB17, ZBTB4, ZBTB41, ZBTB49, ZBTB8OS, ZC3H11A, ZC3H12B, ZC3H13, ZC3H14, ZC3H18, ZC3H3, ZC3HAV1, ZCCHC2, ZCCHC24, ZCCHC4, ZDBF2, ZDHHC1, ZDHHC3, ZFAND2B, ZFAND4, ZFAT, ZFC3H1, ZFHX2, ZFHX3, ZFHX4, ZFP1, ZFP57, ZFP62, ZFPM1, ZFYVE1, ZFYVE16, ZFYVE19, ZFYVE21, ZG16B, ZGPAT, ZGRF1, ZIM2, ZMPSTE24
48. ZMYM2, ZMYM3, ZMYM4, ZNF101, ZNF114, ZNF121, ZNF133, ZNF143, ZNF169, ZNF182, ZNF185, ZNF197, ZNF2, ZNF205, ZNF217, ZNF221, ZNF226, ZNF230, ZNF254, ZNF267, ZNF273, ZNF274, ZNF28, ZNF292, ZNF30, ZNF300, ZNF318, ZNF319, ZNF326, ZNF329, ZNF330, ZNF334, ZNF33A, ZNF385B, ZNF385D, ZNF407, ZNF415, ZNF423, ZNF426, ZNF441, ZNF445, ZNF468, ZNF473, ZNF484, ZNF485, ZNF486, ZNF512, ZNF512B, ZNF518A, ZNF518B
49. ZNF519, ZNF521, ZNF528, ZNF529, ZNF536, ZNF541, ZNF559, ZNF578, ZNF592, ZNF605, ZNF608, ZNF616, ZNF618, ZNF619, ZNF624, ZNF638, ZNF649, ZNF652, ZNF654, ZNF671, ZNF684, ZNF699, ZNF705G, ZNF709, ZNF71, ZNF714, ZNF718, ZNF747, ZNF750, ZNF763, ZNF778, ZNF804A, ZNF805, ZNF813, ZNF816, ZNF821, ZNF875, ZNF93, ZNG1C, ZNG1E, ZNHIT6, ZNRF2, ZRANB2, ZSCAN22, ZSCAN5A, ZSWIM8, ZUP1, ZYX